PPP in Methanothermobacter marburgensis str. Marburg
Subsystem of Casini2022 - Methanothermobacter marburgensis Marburg (BioModels MODEL2211290003), a genome-scale metabolic model of Methanothermobacter marburgensis str. Marburg. It holds 3 reactions and 2 genes.

reaction | equation | compartment | EC | gene rule | PMID
RBK: Ribokinase | ATP + alpha-D-ribofuranose, alpha-D-ribose => ADP + Intracellular proton, H+_c + Alpha-D-Ribose 5-phosphate | cytosol | 2.7.1.15 | ISG34_02045 | -
DRBK: Deoxyribokinase | ATP + Deoxyribose, Thyminose => 2-Deoxy-D-ribose 5-phosphate + ADP + Intracellular proton, H+_c | cytosol | 2.7.1.15 | ISG34_02045 | -
DRPA: DeoC: Deoxyribose-phosphate aldolase | 2-Deoxy-D-ribose 5-phosphate <=> Acetaldehyde + D-Glyceraldehyde 3-phosphate, Glyceraldehyde 3-phosphate | cytosol | 4.1.2.4 | ISG34_05970 | -

Genes: ISG34_05970, ISG34_02045